Pathway: coenzyme A biosynthesis
Organism: Alkaliphilus oremlandii (strain OhILAs) (Clostridium oremlandii (strain OhILAs))

Class: Cofactor biosynthesis

Sub-pathway: CoA from (R)-pantothenate
Step 1 of 5: Type III pantothenate kinase, gene coaX (Clos_0446), UniProt A8MLU1, EC 2.7.1.33
  (R)-pantothenate + ATP = (R)-4'-phosphopantothenate + ADP + H(+) [RHEA:16373]
  Cofactors: NH4(+), K(+)
  Location: Cytoplasm
  Function: Catalyzes the phosphorylation of pantothenate (Pan), the first step in CoA biosynthesis.
  Evidence for the pathway: by sequence model
Step 4 of 5: Phosphopantetheine adenylyltransferase, gene coaD (Clos_1443), UniProt A8MHA0, EC 2.7.7.3
  (R)-4'-phosphopantetheine + ATP + H(+) = 3'-dephospho-CoA + diphosphate [RHEA:19801]
  Cofactors: Mg(2+)
  Location: Cytoplasm
  Evidence for the pathway: by sequence model
